# NagR - Lactobacillaceae

Organism: Lactobacillaceae
Source: RegPrecise 3
Regulator type: Transcription factor
Genomes: Leuconostoc mesenteroides subsp. mesenteroides ATCC 8293 (4 genes); Oenococcus oeni PSU-1 (5 genes); Lactobacillus plantarum WCFS1 (6 genes); Lactobacillus johnsonii NCC 533 (5 genes); Lactobacillus acidophilus NCFM (8 genes); Pediococcus pentosaceus ATCC 25745 (6 genes); Lactobacillus sakei subsp. sakei 23K (5 genes); Lactobacillus delbrueckii subsp. bulgaricus ATCC BAA-365 (4 genes); Lactobacillus casei ATCC 334 (4 genes); Lactobacillus fermentum IFO 3956 (1 genes); Lactobacillus salivarius subsp. salivarius UCC118 (3 genes); Lactobacillus brevis ATCC 367 (5 genes); Lactobacillus helveticus DPC 4571 (4 genes); Lactobacillus reuteri JCM 1112 (2 genes); Lactobacillus rhamnosus GG (4 genes)
Most common sites: AAAATGGAATAGACCATTTT, AAAATGGTCTATTCCATTTT, ATATTGGTATAGACCAAAAC, AAAACGGTATAGACCAATTT, TAATAGGTCTAGACCAATTA, CAAAAAAACTATACCAATTT

Regulated gene orthologs, most conserved first:
- glmS (Glucosamine--fructose-6-phosphate aminotransferase [isomerizing] (EC 2.6.1.16)): 14 of 15 genomes (OEOE_0635, lp_0822, LJ1581, LBA0462, PEPE_0478, LSA1355, LBUL_0440, LSEI_1019, LAF_0382, LSL_1627, LVIS_0687, lhv_0491, LAR_0405, LGG_00983)
- nagB (Glucosamine-6-phosphate deaminase (EC 3.5.99.6)): 13 of 15 genomes (LEUM_0354, OEOE_0644, lp_0226, LJ1823, LBA1948, PEPE_0335, LSA0417, LBUL_2010, LSEI_2889, LSL_1465, LVIS_0689, lhv_2077, LGG_02913)
- nagR (Transcriptional regulator of N-Acetylglucosamine utilization, GntR family): 11 of 15 genomes (LEUM_0426, OEOE_1727, lp_0563, LBA0516, PEPE_1527, LSA1587, LSEI_1807, LVIS_0540, lhv_0534, LAR_0271, LGG_01861)
- nagA (N-acetylglucosamine-6-phosphate deacetylase (EC 3.5.1.25)): 9 of 15 genomes (LEUM_0425, OEOE_1728, lp_0562, PEPE_1528, LSA1588, LSEI_1808, LSL_1466, LVIS_0539, LGG_01862)
- PF00248 (Oxidoreductase, aldo/keto reductase family): 4 of 15 genomes (LJ1822, LBA1947, LBUL_2009, lhv_2076)
- pgi (Glucose-6-phosphate isomerase (EC 5.3.1.9)): 3 of 15 genomes (LEUM_0355, OEOE_0636, LVIS_1312)
- nagE (N-acetylglucosamine and glucose PTS, EIICBA): 3 of 15 genomes (lp_2531, PEPE_1816, LSA0060)
- LBA0143 (Maltodextrin glucosidase (EC 3.2.1.20)): 2 of 15 genomes (LBA0143, LBUL_0170)
- nagA2 (N-acetylglucosamine-6-phosphate deacetylase (EC 3.5.1.25)): 1 of 15 genomes (LBA0144)
- celB (PTS system, cellobiose-specific IIC component (EC 2.7.1.69)): 1 of 15 genomes (LBA0491)
- celB2 (PTS system, cellobiose-specific IIC component (EC 2.7.1.69)): 1 of 15 genomes (PEPE_0023)

Biological process: N-acetylglucosamine utilization
Effector: N-acetylglucosamine-6-phosphate
Regulator family: GntR/Others
